Protein lipoylation via endogenous pathway in Clostridium kluyveri (strain ATCC 8527 / DSM 555 / NBRC 12016 / NCIMB 10680 / K1)

Class: Protein modification

Sub-pathway: protein N(6)-(lipoyl)lysine from octanoyl-[acyl-carrier-protein]
Step 1 of 2: Octanoyltransferase, gene lipB (CKL_2274), UniProt A5MZJ0, EC 2.3.1.181
  octanoyl-[ACP] + L-lysyl-[protein] = N(6)-octanoyl-L-lysyl-[protein] + holo-[ACP] + H(+) [RHEA:17665]
  Location: Cytoplasm
  Function: Catalyzes the transfer of endogenously produced octanoic acid from octanoyl-acyl-carrier-protein onto the lipoyl domains of lipoate-dependent enzymes. Lipoyl-ACP can also act as a substrate although octanoyl-ACP is likely to be the physiological substrate.
  Evidence for the pathway: by sequence model
